Causal activity model. Organism: Danio rerio.

1. activity of noto [mutant phenotype: PMID 32345657]
   is causally upstream of or within skeletal muscle fiber differentiation [mutant phenotype: PMID 32345657]
2. activity of noto [mutant phenotype: PMID 32345657]
   is causally upstream of or within somite specification [mutant phenotype: PMID 32345657]
3. activity of fgf6a [genetic interaction: PMID 32345657]
   is causally upstream of or within paraxial mesoderm development [genetic interaction: PMID 32345657]
4. activity of fgf8a [genetic interaction: PMID 32345657]
   is causally upstream of or within paraxial mesoderm development [genetic interaction: PMID 32345657]
5. activity of fgf4 [genetic interaction: PMID 32345657]
   is causally upstream of or within paraxial mesoderm development [genetic interaction: PMID 32345657]
6. activity of tbxta [mutant phenotype: PMID 32345657]
   is causally upstream of or within somite specification [mutant phenotype: PMID 32345657]
7. activity of tbx16 [mutant phenotype: PMID 32345657]
   is causally upstream of or within somite specification [mutant phenotype: PMID 32345657]
8. activity of tbx16 [mutant phenotype: PMID 32345657]
   is causally upstream of or within paraxial mesoderm development [mutant phenotype: PMID 32345657]
9. activity of tbxta [mutant phenotype: PMID 32345657]
   is causally upstream of or within Spemann organizer formation at the embryonic shield [mutant phenotype: PMID 32345657]
10. activity of fgf4 [genetic interaction: PMID 32345657]
   is causally upstream of or within Spemann organizer formation at the embryonic shield [genetic interaction: PMID 32345657]
11. activity of tbx16 [genetic interaction, mutant phenotype: PMID 32345657]
   is causally upstream of or within Spemann organizer formation at the embryonic shield [genetic interaction, mutant phenotype: PMID 32345657]
Other statements:
- Spemann organizer formation at the embryonic shield
- fgf4
- fgf6a
- fgf8a
- molecular_function
- paraxial mesoderm development
- tbxta

Gene products: fgf4, fgf6a, fgf8a, noto, tbx16, tbxta

Model: slow muscle fiber development, early specification zebrafish, from ZDB-PUB-200430-5